ACSM4 (Homo sapiens): relations recorded in HumanCyc
Pathway Commons derived these pairs by rule from the database's reactions. Any PMIDs belong to those reactions, and may not test the pair.

ACSM4 catalyses a step that follows the step catalysed by AANAT [PMID 10722724, 13084583]; ABHD5; ACAA1; ACAT1 [PMID 3705620, 5862532, 10434065, 12616642, 17371050, 20167786 and 1 more]; ACAT2 [PMID 15733928]; ACOT1 [PMID 16940157]; ACOT12; ACOT2 [PMID 3705620, 5862532, 10434065, 12616642, 16940157, 20470824 and 4 more]; ACOT4 [PMID 16940157]; ACOT7; ACOT8; ACOT9 [PMID 3705620, 5862532, 10434065, 12616642, 16940157, 20470824 and 4 more]; AGPAT1 [PMID 838734]; AGPAT2; AGPAT3; AGPAT4; AGPAT5; ALAS1 [PMID 1939222, 2095458, 3705620, 5862532, 10434065, 12616642 and 1 more]; ALAS2 [PMID 1939222, 2095458, 3705620, 5862532, 10434065, 12616642 and 1 more]; AWAT1; AWAT2; BAAT; CERS1 [PMID 9872981]; CERS2 [PMID 18165233, 20110363]; CERS3 [PMID 22038835].
ACSM4 catalyses a step that follows the step catalysed by CERS4 [PMID 12912983]; CERS5 [PMID 16100120]; CERS6 [PMID 15823095, 25295788]; CHAT; CLYBL [PMID 24334609]; COASY [PMID 11923312]; CPT1A [PMID 29425493]; CPT1B [PMID 9344464]; CPT1C; CPT2 [PMID 1528846]; CRAT [PMID 12526798]; CROT [PMID 10486279]; DGAT1; DGAT2; DLAT [PMID 2198287]; ELOVL1 [PMID 23689133]; ELOVL2 [PMID 12371743]; ELOVL4 [PMID 18329855]; ELOVL6 [PMID 11567032]; FAAH [PMID 9122178, 9822713]; FAR1 [PMID 15220348]; FAR2; FASN [PMID 7567999]; GCAT; GLYAT [PMID 931988, 3705620, 5862532, 7802672, 10434065, 12616642].
ACSM4 catalyses a step that follows the step catalysed by GLYATL1 [PMID 931988, 3705620, 5862532, 7802672, 10434065, 12616642]; GLYATL2 [PMID 931988, 3705620, 5862532, 7802672, 10434065, 12616642]; GNPAT [PMID 9536089]; GNPNAT1; GPAM; GPAT2; GPAT3; GPAT4; HGSNAT; HIBCH [PMID 3705620, 5862532, 8824301, 10434065, 12616642, 13457352]; HMGCR [PMID 10698924]; HMGCS1 [PMID 7913309]; HMGCS2 [PMID 3705620, 5862532, 7893153, 10434065, 11479731, 12616642]; KAT2A [PMID 29211711]; LCLAT1; LPCAT1; LPCAT2; LPCAT3; LPCAT4; LRAT; MBOAT1; MBOAT2; MBOAT7; MOGAT1; MOGAT2.
ACSM4 catalyses a step that follows the step catalysed by MOGAT3; NAA20 [PMID 18570629]; NAA25 [PMID 18570629]; NAGS [PMID 3705620, 5862532, 7126172, 10434065, 12459178, 12616642 and 1 more]; NAT1; NAT2; NAT8; NMT1; NMT2; SAT1 [PMID 7873553]; SAT2; SOAT1 [PMID 9020103, 9857049]; SOAT2 [PMID 9756920]; SPTLC1 [PMID 9363775]; SPTLC2 [PMID 9363775]; SPTLC3 [PMID 9363775]; SPTSSA [PMID 9363775].
ACSM4 catalyses a step that precedes the step catalysed by AK1; AK2; AK3 [PMID 218813, 3705620, 5862532, 10434065, 12616642]; AK4; AK5 [PMID 10215863]; AK7; AK8; AMPD1; AMPD2 [PMID 7646062, 15646034]; AMPD3; NT5C1A [PMID 8967393, 11133996]; NT5C1B; NT5C2; NT5C3A; NT5E; SOAT1 [PMID 9020103].